Relations of Homo sapiens NOBOX in Comparative Toxicogenomics Database, through Pathway Commons

NOBOX is affected by Arsenic [PMID 25304211]; aflatoxin B1 [PMID 30157460]; valproic acid [PMID 29154799].